EC 4.1.2.43: 3-hexulose-6-phosphate synthase (BRENDA) (part 1 of 2)
Reaction: D-arabino-hex-3-ulose 6-phosphate = D-ribulose 5-phosphate + formaldehyde
Class: Lyases > Carbon-carbon lyases > Aldehyde-lyases
Synonyms: 3-hexulose phosphate synthase, 3-hexulose-6-phosphate formaldehyde lyase, 3-hexulose-6-phosphate synthase, 3-hexulose-phosphate synthase, 3-hexulosephosphate synthase, D-arabino-3-hexulose 6-phosphate formaldehyde lyase, D-arabino-3-hexulose 6-phosphate formaldehyde-lyase, Fae-Hps, hexose phosphate synthase, hexulose-6-phosphate synthase, HPS, HPS-aldolase, HPS-PHI, HPS/PHI
BRENDA pathways: pentose phosphate pathway; ribulose monophosphate pathway
KEGG pathways: Methane metabolism; Microbial metabolism in diverse environments; Pentose phosphate pathway
MetaCyc pathways: formaldehyde assimilation II (assimilatory RuMP Cycle); formaldehyde oxidation I; pentose phosphate pathway (oxidative branch) II

Orita, I.; Sakamoto, N.; Kato, N.; Yurimoto, H.; Sakai, Y. Bifunctional enzyme fusion of 3-hexulose-6-phosphate synthase and 6-phospho-3-hexuloisomerase (2007), Appl. Microbiol. Biotechnol., 76, 439-445.
Organisms: Mycobacterium gastri, Mycobacterium gastri MB19
Substrates and products: D-ribulose 5-phosphate + formaldehyde -> D-arabino-hex-3-ulose 6-phosphate [Mycobacterium gastri, Mycobacterium gastri MB19]
KM: 2.96 mM for formaldehyde (purified recombinant enzyme, at 30°C) [Mycobacterium gastri]
Specific activity: 41.1 µmol/min/mg (cell free extract, recombinant HPS) [Mycobacterium gastri]; 70.9 µmol/min/mg (after 1.73fold purification, recombinant HPS) [Mycobacterium gastri]
Subunits: homodimer (2 * 22000, SDS-PAGE) [Mycobacterium gastri]
Molecular weight: 22000 Da (2 * 22000, SDS-PAGE) [Mycobacterium gastri]; 45000 Da (gel filtration) [Mycobacterium gastri]
Temperature optimum: 40 °C (purified recombinant enzyme) [Mycobacterium gastri]
Cloning: expressed in Escherichia coli Rosetta (DE3) cells, HPS only, or as fusion enzyme with 6-phospho-3-hexuloisomerase [Mycobacterium gastri]
Purification: DEAE-Toyopearl column chromatography butyl-Toyopearl column chromatography [Mycobacterium gastri]
Names used: 3-hexulose-6-phosphate synthase [Mycobacterium gastri]; HPS [Mycobacterium gastri]

Ferenci, T.; Stroem, T.; Quayle, J.R. Purification and properties of 3-hexulose phosphate synthase and phospho-3-hexuloisomerase from Methylococcus capsulatus (1974), Biochem. J., 144, 477-486.
Organisms: Methylococcus capsulatus
Substrates and products: D-ribulose 5-phosphate + formaldehyde -> D-arabino-hex-3-ulose 6-phosphate
Metals and ions: Co2+ (17% as effective as Mg2+ or Mn2+ in promoting synthase activity); Mg2+ (5 mM, essential for activity and stability, 3-hexulose phosphate synthase is rapidly and apparently irreversibly denatured by storage in the absence of one of Mg2+); Mn2+ (essential for activity and stability); Zn2+ (10% as effective as Mg2+ or Mn2+ in promoting synthase activity)
Inhibitors (-): Ca2+ (49% inhibition at 1 mM); Cu2+ (24% inhibition at 1 mM); not inhibited by ATP, ADP, AMP, NADH, D-fructose 6-phosphate, and phosphoenolpyruvate; Ni2+ (64% inhibition at 1 mM)
KM: 0.075 mM for D-arabino-hex-3-ulose 6-phosphate (in 50 mM sodium potassium phosphate buffer, 5 mM MgCl2, at pH 7.0, at 30°C); 0.083 mM for D-ribulose 5-phosphate (in 50 mM sodium potassium phosphate buffer, 5 mM MgCl2, at pH 7.0, at 37°C); 0.49 mM for formaldehyde (in 50 mM sodium potassium phosphate buffer, 5 mM MgCl2, at pH 7.0, at 37°C)
Specific activity: 1.71 µmol/min/mg (cell free extract, at 30°C); 69 µmol/min/mg (after 41fold purification, at 30°C)
Subunits: homohexamer (6 * 49000, gel filtration, at pH 4.6)
Molecular weight: 49000 Da (6 * 49000, gel filtration, at pH 4.6); 310000 Da (gel filtration, under conditions of low pH or low ionic strength)
pH optimum: 7
Thermal stability: 60 °C (3-hexulose phosphate synthase is rapidly inactivated at elevated temperatures, activity is totally lost within 5 min at 60°C)
Storage: -15°C, in the presence of 2.5 mM MgCl2, 6 months, remains stable unless repeatedly frozen and thawed
Purification: ammonium sulfate precipitation, DEAE-cellulose column chromatography
Names used: 3-hexulose phosphate synthase; D-arabino-3-hexulose 6-phosphate formaldehyde lyase; HPS

Orita, I.; Yurimoto, H.; Hirai, R.; Kawarabayasi, Y.; Sakai, Y.; Kato, N. The archaeon Pyrococcus horikoshii possesses a bifunctional enzyme for formaldehyde fixation via the ribulose monophosphate pathway (2005), J. Bacteriol., 187, 3636-3642.
Organisms: Pyrococcus horikoshii, Pyrococcus horikoshii OT-3
Protein: strain OT3 [Pyrococcus horikoshii, Pyrococcus horikoshii OT-3]
Natural substrates and products: key enzyme of the ribulose monophosphate pathway [Pyrococcus horikoshii, Pyrococcus horikoshii OT-3]
Substrates and products: D-ribulose 5-phosphate + formaldehyde -> D-arabino-hex-3-ulose 6-phosphate [Pyrococcus horikoshii, Pyrococcus horikoshii OT-3]
KM: 1.95 mM for formaldehyde (recombinant HPS, at 80°C) [Pyrococcus horikoshii]; 2.31 mM for formaldehyde (recombinant HPS, at 60°C) [Pyrococcus horikoshii]
kcat: 62.2 s-1 for formaldehyde (recombinant HPS, at 80°C) [Pyrococcus horikoshii]; 159 s-1 for formaldehyde (recombinant HPS, at 60°C) [Pyrococcus horikoshii]
Specific activity: 56.7 µmol/min/mg (crude cell extract) [Pyrococcus horikoshii]; 235 µmol/min/mg (after 4.14fold purification) [Pyrococcus horikoshii]
Subunits: homotetramer (4 * 47000, HPS-PHI fusion enzyme, SDS-PAGE) [Pyrococcus horikoshii]; monomer (1 * 27000, recombinant HPS, SDS-PAGE) [Pyrococcus horikoshii]
Molecular weight: 25000 Da (recombinant HPS, gel filtration) [Pyrococcus horikoshii]; 27000 Da (recombinant HPS, SDS-PAGE) [Pyrococcus horikoshii]; 47000 Da (4 * 47000, HPS-PHI fusion enzyme, SDS-PAGE) [Pyrococcus horikoshii]; 162000 Da (EDTA-solubilized HPS-PHI fusion enzyme, gel filtration) [Pyrococcus horikoshii]
Cloning: expressed in Escherichia coli Rosetta(DE3) cells [Pyrococcus horikoshii]
Purification: DEAE-Toyopearl column chromatography, butyl-Toyopearl column chromatography, and ammonium sulfate precipitation [Pyrococcus horikoshii]
Names used: 3-hexulose-6-phosphate synthase [Pyrococcus horikoshii]; HPS [Pyrococcus horikoshii]; HPS-PHI (bifunctional enzyme with 3-hexulose-6-phosphate synthase and 6-phospho-3-hexuloisomerase activities) [Pyrococcus horikoshii]

Orita, I.; Sato, T.; Yurimoto, H.; Kato, N.; Atomi, H.; Imanaka, T.; Sakai, Y. The ribulose monophosphate pathway substitutes for the missing pentose phosphate pathway in the archaeon Thermococcus kodakaraensis (2006), J. Bacteriol., 188, 4698-4704.
Organisms: Thermococcus kodakarensis
Substrates and products: D-ribulose 5-phosphate + formaldehyde -> D-arabino-hex-3-ulose 6-phosphate
Specific activity: 9.8 µmol/min/mg (cell free extract); 148 µmol/min/mg (after 15.1fold purification)
Molecular weight: 44000 Da (recombinant fusion enzyme HPS-PHI, SDS-PAGE)
Cloning: expressed in Escherichia coli Rosetta(DE3) cells
Purification: ultracentrifugation
Names used: 3-hexulose-6-phosphate synthase; HPS/PHI (bifunctional fusion enzyme)

Mueller, R.; Babel, W. Multiplicity of 3-hexulosephosphate synthase from bacterium MB 58. 1. Product-induced transition in velocity (1981), Acta Biol. Med. Ger., 40, 123-135.
Organisms: Acetobacter sp., Acetobacter sp. MB 58
Names used: 3-hexulosephosphate synthase [Acetobacter sp.]; HPS [Acetobacter sp.]

Mueller, R.; Babel, W. Multiplicity of 3-hexulosephosphate synthase from bacterium MB 58. 2. Generation of complex kinetic characteristics (1981), Acta Biol. Med. Ger., 40, 137-146.
Organisms: Acetobacter sp., Acetobacter sp. MB 58
Names used: 3-hexulosephosphate synthase [Acetobacter sp.]; HPS [Acetobacter sp.]

Kato, N.; Miyamoto, N.; Shimao, M.; Sakazawa, C. 3-Hexulose phosphate synthase from a new facultative methylotroph, Mycobacterium gastri MB19 (1988), Agric. Biol. Chem., 52, 2659-2661.
Organisms: Mycobacterium gastri, Mycobacterium gastri MB19
Substrates and products: D-ribulose 5-phosphate + formaldehyde -> D-arabino-hex-3-ulose 6-phosphate [Mycobacterium gastri, Mycobacterium gastri MB19]; D-ribulose 5-phosphate + glycolaldehyde -> 4-heptulose 7-phosphate [Mycobacterium gastri, Mycobacterium gastri MB19]; D-ribulose 5-phosphate + methylglyoxal -> ? [Mycobacterium gastri, Mycobacterium gastri MB19]
Metals and ions: Mg2+ (1 mM Mg2+ is absolutely required for the enzyme activity and stability) [Mycobacterium gastri]; Mn2+ (Mg2+ can be replaced by Mn2+ (1 mM)) [Mycobacterium gastri]
Inhibitors (-): glycolic acid (glycolic acid inhibits the enzyme competitively with respect to formaldehyde) [Mycobacterium gastri]
KM: 1.4 mM for formaldehyde (apparent value, in 50 mM potassium phosphate, pH 7.5, with 5 mM MgCl2, at 30°C) [Mycobacterium gastri]; 4.3 mM for glycolaldehyde (apparent value, in 50 mM potassium phosphate, pH 7.5, with 5 mM MgCl2, at 30°C) [Mycobacterium gastri]; 5.7 mM for methylglyoxal (apparent value, in 50 mM potassium phosphate, pH 7.5, with 5 mM MgCl2, at 30°C) [Mycobacterium gastri]
Specific activity: 3.2 µmol/min/mg (cell free extract, at 30°C) [Mycobacterium gastri]; 74.2 µmol/min/mg (after 23fold purification, at 30°C) [Mycobacterium gastri]
Molecular weight: 24000 Da (SDS-PAGE) [Mycobacterium gastri]; 43000 Da (native enzyme, gel filtration) [Mycobacterium gastri]
pH optimum: 7.5-8 [Mycobacterium gastri]
Temperature optimum: 30 °C [Mycobacterium gastri]
Purification: phenyl-Sepharose column chromatography and DEAE-Sephacel column chromatography [Mycobacterium gastri]
Names used: 3-hexulose phosphate synthase [Mycobacterium gastri]; HPS [Mycobacterium gastri]

Taylor, E.J.; Smith, N.L.; Colby, J.; Charnock, S.J.; Black, G.W. The gene encoding the ribulose monophosphate pathway enzyme, 3-hexulose-6-phosphate synthase, from Aminomonas aminovorus C2A1 is adjacent to coding sequences that exhibit similarity to histidine biosynthesis enzymes (2004), Antonie van Leeuwenhoek, 86, 167-172.
Organisms: Aminomonas aminovorus, Aminomonas aminovorus C2A1
Protein: Q9F6B7 [Aminomonas aminovorus, Aminomonas aminovorus C2A1]
Substrates and products: D-ribulose 5-phosphate + formaldehyde -> D-arabino-hex-3-ulose 6-phosphate [Aminomonas aminovorus, Aminomonas aminovorus C2A1]
Specific activity: 20 µmol/min/mg (purified enzyme) [Aminomonas aminovorus]
Cloning: expressed in Escherichia coli BL21 (DE3) cells [Aminomonas aminovorus]
Purification: Ni-chelating Sepharose column chromatography [Aminomonas aminovorus]
Names used: 3-hexulose-6-phosphate formaldehyde lyase [Aminomonas aminovorus]; 3-hexulose-6-phosphate synthase [Aminomonas aminovorus]; HPS [Aminomonas aminovorus]

Beisswenger, R.; Kula, M.R. Catalytic properties and substrate specificity of 3-hexulose phosphate synthase from Methylomonas M15 (1991), Appl. Microbiol. Biotechnol., 34, 604-607.
Organisms: Methylomonas sp., Methylomonas sp. M15 / DSM 580
Natural substrates and products: D-ribulose 5-phosphate + formaldehyde -> D-arabino-hex-3-ulose 6-phosphate [Methylomonas sp., Methylomonas sp. M15 / DSM 580]
Substrates and products: D-ribulose 5-phosphate + acetaldehyde -> ? [Methylomonas sp., Methylomonas sp. M15 / DSM 580]; D-ribulose 5-phosphate + benzaldehyde -> ? [Methylomonas sp., Methylomonas sp. M15 / DSM 580]; D-ribulose 5-phosphate + bromoacetaldehyde -> ? [Methylomonas sp., Methylomonas sp. M15 / DSM 580]; D-ribulose 5-phosphate + butyraldehyde -> ? [Methylomonas sp.]; D-ribulose 5-phosphate + chloral -> ? [Methylomonas sp.]; D-ribulose 5-phosphate + chloroacetaldehyde -> ? [Methylomonas sp.]; D-ribulose 5-phosphate + chloropropionaldehyde -> ? [Methylomonas sp.]; D-ribulose 5-phosphate + dichloroacetaldehyde -> ? [Methylomonas sp.]; D-ribulose 5-phosphate + DL-glyceraldehyde -> ? [Methylomonas sp.]; D-ribulose 5-phosphate + glutaraldehyde -> ? [Methylomonas sp.]; D-ribulose 5-phosphate + glycolaldehyde -> ? [Methylomonas sp.]; D-ribulose 5-phosphate + glyoxal -> ? [Methylomonas sp.]; D-ribulose 5-phosphate + isobutyraldehyde -> ? [Methylomonas sp.]; D-ribulose 5-phosphate + isovaleraldehyde -> ? [Methylomonas sp.]; D-ribulose 5-phosphate + methylglyoxal -> ? [Methylomonas sp.]; D-ribulose 5-phosphate + methylmercaptopropionaldehyde -> ? [Methylomonas sp.]; D-ribulose 5-phosphate + propionaldehyde -> ? [Methylomonas sp.]; D-ribulose 5-phosphate + pyridine-2-carboxaldehyde -> ? [Methylomonas sp.]; D-ribulose 5-phosphate + pyridine-3-carboxaldehyde -> ? [Methylomonas sp.]; D-ribulose 5-phosphate + pyridine-4-carboxaldehyde -> ? [Methylomonas sp.]; D-ribulose 5-phosphate + valeraldehyde -> ? [Methylomonas sp.]; does not accept D-ribose 5-phosphate, D-ribulose, D-xylose, D-xylulose 5-phosphate, D-fructose 6-phosphate, D-fructose 1-phosphate, D-fructose 1,6-bisphosphate, D-glucose 6-phosphate, D-glucose 1-phosphate, D-fructose, D-glucose, D,L-glyceraldehyde 3-phosphate, dihydroxyacetone phosphate, hydroxypyruvate, dihydroxyacetone, D-erythrose 4-phospate, pivalaldehyde, acrolein, crotonaldehyde, glyoxalic acid, malonaldehyde, furfural as substrates [Methylomonas sp., Methylomonas sp. M15 / DSM 580]
Metals and ions: Mg2+ (required for activity) [Methylomonas sp.]; Mn2+ (required for activity) [Methylomonas sp.]
Inhibitors (-): EDTA (complete inhibition at 10 mM) [Methylomonas sp.]; not influenced by NaBH4 [Methylomonas sp.]
Specific activity: 26 µmol/min/mg (crude extract) [Methylomonas sp.]; 4100 µmol/min/mg (after 161fold purification) [Methylomonas sp.]
Molecular weight: 22000 Da (SDS-PAGE) [Methylomonas sp.]
Purification: polyethylene imine precipitation, S-Sepharose column chromatography, Q-Sepharose column chromatography, and Sephadex G-75 gel filtration [Methylomonas sp.]
Names used: 3-hexulose phosphate synthase [Methylomonas sp.]; HPS-aldolase [Methylomonas sp.]

Goenrich, M.; Thauer, R.K.; Yurimoto, H.; Kato, N. Formaldehyde activating enzyme (Fae) and hexulose-6-phosphate synthase (Hps) in Methanosarcina barkeri: a possible function in ribose-5-phosphate biosynthesis (2005), Arch. Microbiol., 184, 41-48.
Organisms: Methanosarcina barkeri, Methanosarcina barkeri Fusaro / DSM 804
Substrates and products: D-ribulose 5-phosphate + formaldehyde -> D-arabino-hex-3-ulose 6-phosphate [Methanosarcina barkeri, Methanosarcina barkeri Fusaro / DSM 804]
Specific activity: 4.4 µmol/min/mg (hexulose-6-phosphate synthase activity of the gene product Fae-Hps, at 30°C, pH 7.0) [Methanosarcina barkeri]
Molecular weight: 42000 Da (SDS-PAGE) [Methanosarcina barkeri]
Cloning: expressed in Escherichia coli BL21 (DE3) pLysS cells [Methanosarcina barkeri]
Purification: DEAE-Sephacel column chromatography, Q-Sepharose column chromatography, and hydroxyapatite column chromatography [Methanosarcina barkeri]
Names used: Fae-Hps (protein with hexulose-6-phosphate synthase and formaldehyde activating enzyme activities) [Methanosarcina barkeri]; hexulose-6-phosphate synthase [Methanosarcina barkeri]

Kemp, M.B. Hexose phosphate synthase from Methylcoccus capsulatus makes D-arabino-3-hexulose phosphate (1974), Biochem. J., 139, 129-134.
Organisms: Methylococcus capsulatus
Substrates and products: D-ribulose 5-phosphate + formaldehyde -> D-arabino-hex-3-ulose 6-phosphate
Names used: hexose phosphate synthase

Kato, N.; Ohashi, H.; Tani, Y.; Ogata, K. 3-Hexulosephosphate synthase from Methylomonas aminofaciens 77a. Purification, properties and kinetics (1978), Biochim. Biophys. Acta, 523, 236-244.
Organisms: Methylomonas aminofaciens, Methylomonas aminofaciens 77a
Substrates and products: D-ribulose 5-phosphate + formaldehyde -> D-arabino-hex-3-ulose 6-phosphate (the enzyme is specific for formaldehyde and D-ribulose 5-phosphate) [Methylomonas aminofaciens, Methylomonas aminofaciens 77a]
Metals and ions: Cd2+ (the enzyme activity is also promoted with 1 mM Cd2+) [Methylomonas aminofaciens]; Co2+ (the enzyme activity is also promoted with 5 mM Co2+) [Methylomonas aminofaciens]; Fe2+ (the enzyme activity is also promoted with 1 mM Fe2+) [Methylomonas aminofaciens]; Mg2+ (essential requirement for Mg2+ (5 mM)) [Methylomonas aminofaciens]; Mn2+ (essential requirement for Mn2+ (5 mM)) [Methylomonas aminofaciens]; Zn2+ (the enzyme activity is also promoted with 5 mM Zn2+) [Methylomonas aminofaciens]
Inhibitors (-): Cu2+ (45% inhibition with 1 mM Cu2+) [Methylomonas aminofaciens]; EDTA (the enzyme is completely inhibited in the presence of EDTA, but the activity is restored depending on the amount of MgC12 supplemented) [Methylomonas aminofaciens]; Glutaraldehyde (22% inhibition at 4 mM) [Methylomonas aminofaciens]; glyceraldehyde (13% inhibition at 4 mM) [Methylomonas aminofaciens]; glycolaldehyde (49% inhibition at 4 mM) [Methylomonas aminofaciens]; glyoxylate (12% inhibition at 4 mM) [Methylomonas aminofaciens]; Hg2+ (81% inhibition with 1 mM Hg2+) [Methylomonas aminofaciens]; methylglyoxal (26% inhibition at 4 mM) [Methylomonas aminofaciens]; Pb2+ (48% inhibition with 1 mM Pb2+) [Methylomonas aminofaciens]
KM: 0.059 mM for D-ribulose 5-phosphate (in 50 mM potassium phosphate buffer (pH 7.4), 5 mM MgCl2) [Methylomonas aminofaciens]; 0.29 mM for formaldehyde (in 50 mM potassium phosphate buffer (pH 7.4), 5 mM MgCl2) [Methylomonas aminofaciens]
Specific activity: 3.3 µmol/min/mg (cell free extract) [Methylomonas aminofaciens]; 52 µmol/min/mg (after 16fold purification) [Methylomonas aminofaciens]
Subunits: homodimer (2 * 23000, SDS-PAGE) [Methylomonas aminofaciens]
Molecular weight: 23000 Da (2 * 23000, SDS-PAGE) [Methylomonas aminofaciens]; 45000 Da (native enzyme, gel filtration) [Methylomonas aminofaciens]; 47000 Da (sedimentation velocity) [Methylomonas aminofaciens]
pH optimum: 8 [Methylomonas aminofaciens]
Temperature optimum: 45 °C [Methylomonas aminofaciens]
pI: 5.1 (isoelectric focusing) [Methylomonas aminofaciens]
pH stability: 7-8 (stable in neutral to slightly alkaline solutions) [Methylomonas aminofaciens]
Thermal stability: 40-80 °C (almost full activity is retained after incubation at 40°C for 30 min, whereas at 80°C for 10 min the enzyme is completely inactivated) [Methylomonas aminofaciens]
Purification: DEAE-cellulose column chromatography, hydroxylapatite column chromatography, Sephadex G-150 gel filtration, Sephadex G-100 gel filtration, and DEAE-Sephadex A-50 gel filtration [Methylomonas aminofaciens]
Names used: 3-hexulosephosphate synthase [Methylomonas aminofaciens]; D-arabino-3-hexulose 6-phosphate formaldehyde lyase [Methylomonas aminofaciens]

Kato, N.; Yurimoto, H.; Thauer, R.K. The physiological role of the ribulose monophosphate pathway in bacteria and archaea (2006), Biosci. Biotechnol. Biochem., 70, 10-21.
Organisms: Bacillus sp. (in: Bacteria), Bacillus sp. (in: Bacteria) C1, Methanosarcina barkeri, Methanosarcina mazei, Methylomonas sp., Methylomonas sp. M15 / DSM 580, Methylophilus methylotrophus, Mycobacterium gastri, Mycobacterium gastri MB19, Methylococcus capsulatus, Methylomonas aminofaciens, Methylomonas aminofaciens 77a, Pyrococcus horikoshii, Pyrococcus horikoshii OT-3
Protein: MCA3043;MCA3049 (Q602L4) [Methylococcus capsulatus]; rmpA (Q48907) [Methylomonas aminofaciens, Methylomonas aminofaciens 77a]; strain OT3 [Pyrococcus horikoshii, Pyrococcus horikoshii OT-3]
Substrates and products: D-ribulose 5-phosphate + formaldehyde -> D-arabino-hex-3-ulose 6-phosphate [Methanosarcina barkeri, Bacillus sp. (in: Bacteria), Methylophilus methylotrophus, Pyrococcus horikoshii, Methanosarcina mazei, Methylomonas sp., Mycobacterium gastri, Methylomonas aminofaciens, Methylococcus capsulatus, Mycobacterium gastri MB19, Methylomonas sp. M15 / DSM 580, Bacillus sp. (in: Bacteria) C1, Pyrococcus horikoshii OT-3, Methylomonas aminofaciens 77a]
Metals and ions: Mg2+ (dependent on) [Methanosarcina barkeri, Bacillus sp. (in: Bacteria), Methylophilus methylotrophus, Pyrococcus horikoshii, Methanosarcina mazei, Methylomonas sp., Mycobacterium gastri, Methylomonas aminofaciens, Methylococcus capsulatus]; Mn2+ (dependent on) [Methanosarcina barkeri, Bacillus sp. (in: Bacteria), Methylophilus methylotrophus, Pyrococcus horikoshii, Methanosarcina mazei, Methylomonas sp., Mycobacterium gastri, Methylomonas aminofaciens, Methylococcus capsulatus]
KM: 0.059 mM for D-ribulose 5-phosphate [Methylomonas aminofaciens]; 0.083 mM for D-ribulose 5-phosphate [Methylococcus capsulatus]; 0.136 mM for D-ribulose 5-phosphate [Methylophilus methylotrophus]; 0.15 mM for formaldehyde [Bacillus sp. (in: Bacteria)]; 0.29 mM for formaldehyde [Methylomonas aminofaciens]; 0.45 mM for D-ribulose 5-phosphate [Bacillus sp. (in: Bacteria)]; 0.49 mM for formaldehyde [Methylococcus capsulatus]; 0.53 mM for formaldehyde [Methylophilus methylotrophus]; 1.1 mM for formaldehyde [Methylomonas sp.]; 1.5 mM for formaldehyde [Mycobacterium gastri]; 1.6 mM for D-ribulose 5-phosphate [Methylomonas sp.]
Subunits: homodimer [Methanosarcina barkeri, Pyrococcus horikoshii, Methanosarcina mazei]; homodimer (2 * 22000) [Methylomonas sp.]; homodimer (2 * 27000) [Bacillus sp. (in: Bacteria)]; homodimer (2 * 23000) [Methylomonas aminofaciens]; homodimer (2 * 22500) [Methylophilus methylotrophus]; homodimer (2 * 24000) [Mycobacterium gastri]; homohexamer (6 * 49000) [Methylococcus capsulatus]
Molecular weight: 22000 Da (2 * 22000) [Methylomonas sp.]; 22500 Da (2 * 22500) [Methylophilus methylotrophus]; 23000 Da (2 * 23000) [Methylomonas aminofaciens]; 24000 Da (2 * 24000) [Mycobacterium gastri]; 27000 Da (2 * 27000) [Bacillus sp. (in: Bacteria)]; 32000 Da (holenzyme) [Bacillus sp. (in: Bacteria)]; 40000 Da (holenzyme) [Methylophilus methylotrophus]; 43000 Da (holenzyme) [Mycobacterium gastri]; 44000 Da (holenzyme) [Methylomonas sp.]; 46000 Da (holoenzyme) [Methylomonas aminofaciens]; 49000 Da (6 * 49000) [Methylococcus capsulatus]; 310000 Da (holoenzyme) [Methylococcus capsulatus]
Thermal stability: 90 °C (the recombinant enzyme is stable at 90°C) [Methanosarcina barkeri, Bacillus sp. (in: Bacteria), Methylophilus methylotrophus, Pyrococcus horikoshii, Methanosarcina mazei, Methylomonas sp., Mycobacterium gastri, Methylomonas aminofaciens, Methylococcus capsulatus]
Cloning: expressed in Escherichia coli [Pyrococcus horikoshii]
Names used: 3-hexulose-6-phosphate synthase [Methanosarcina barkeri, Bacillus sp. (in: Bacteria), Methylophilus methylotrophus, Methanosarcina mazei, Methylomonas sp., Mycobacterium gastri, Methylomonas aminofaciens, Methylococcus capsulatus]; 3-hexulose-6-phosphate synthase (3-hexulose-6-phosphate synthase and 6-phospho-3-hexuloisomerase activities are expressed constitutively in archea) [Pyrococcus horikoshii]; HPS [Pyrococcus horikoshii]; HPS (3-hexulose-6-phosphate synthase and 6-phospho-3-hexuloisomerase activities are expressed constitutively in archea) [Methanosarcina barkeri, Bacillus sp. (in: Bacteria), Methylophilus methylotrophus, Methanosarcina mazei, Methylomonas sp., Mycobacterium gastri, Methylomonas aminofaciens, Methylococcus capsulatus]

Arfman, N.; Bystrykh, L.V.; Govorukhina, N.I.; Dijkhuizen, L. 3-Hexulose-6-phosphate synthase from thermotolerant methylotroph Bacillus C1 (1990), Methods Enzymol., 188, 391-397.
Organisms: Bacillus sp. (in: Bacteria), Bacillus sp. (in: Bacteria) C1
Substrates and products: D-ribulose 5-phosphate + formaldehyde -> D-arabino-hex-3-ulose 6-phosphate [Bacillus sp. (in: Bacteria), Bacillus sp. (in: Bacteria) C1]
Metals and ions: Ca2+ (28% stimulation of activity at 1 mM) [Bacillus sp. (in: Bacteria)]; Co2+ (100% stimulation of activity at 1 mM) [Bacillus sp. (in: Bacteria)]; Cu2+ (33% stimulation of activity at 1 mM) [Bacillus sp. (in: Bacteria)]; Mg2+ (98% stimulation of activity at 1 mM) [Bacillus sp. (in: Bacteria)]; Mn2+ (100% stimulation of activity at 1 mM) [Bacillus sp. (in: Bacteria)]; Ni2+ (97% stimulation of activity at 1 mM) [Bacillus sp. (in: Bacteria)]; Zn2+ (39% stimulation of activity at 1 mM) [Bacillus sp. (in: Bacteria)]
Inhibitors (-): D-ribulose 5-phosphate (commercial D-ribulose 5-phosphate inhibits the enzyme) [Bacillus sp. (in: Bacteria)]; EDTA [Bacillus sp. (in: Bacteria)]
KM: 0.00147 mM for formaldehyde (at 50°C) [Bacillus sp. (in: Bacteria)]; 0.0045 mM for D-ribulose 5-phosphate (D-ribulose 5-phosphate generated from ribose 5-phosphate, at 50°C) [Bacillus sp. (in: Bacteria)]; 0.007 mM for D-ribulose 5-phosphate (commercial D-ribulose 5-phosphate, at 50°C) [Bacillus sp. (in: Bacteria)]
Specific activity: 3.5 µmol/min/mg (cell free extract, at 50°C) [Bacillus sp. (in: Bacteria)]; 64 µmol/min/mg (after 18fold purification, at 50°C) [Bacillus sp. (in: Bacteria)]
Subunits: monomer (1 * 27000, SDS-PAGE) [Bacillus sp. (in: Bacteria)]
Molecular weight: 27000 Da (SDS-PAGE) [Bacillus sp. (in: Bacteria)]; 32000 Da (gel filtration) [Bacillus sp. (in: Bacteria)]
pH optimum: 7 [Bacillus sp. (in: Bacteria)]
Thermal stability: 55-65 °C (the enzyme retains more than 50% of its activity at 55°C after 1 h, the enzyme retains more than 50% of its activity at 65°C after 30 min) [Bacillus sp. (in: Bacteria)]
Storage: -80°C, purified enzyme, in the presence of 5 mM MgSO4, 5 mM D-ribose 5-phosphate, and 1.75 units/ml phosphoriboisomerase, at least 5 months, no loss of activity [Bacillus sp. (in: Bacteria)]
Purification: Q-Sepharose column chromatography, phenyl-Superose column chromatography, Superose 12 chromatography, and Sephadex G-25 gel filtration [Bacillus sp. (in: Bacteria)]
Names used: 3-hexulose-6-phosphate synthase [Bacillus sp. (in: Bacteria)]

Kato, N. 3-Hexulose-6-phosphate synthase from Mycobacterium gastri MB19 (1990), Methods Enzymol., 188, 397-401.
Organisms: Mycobacterium gastri, Mycobacterium gastri MB19
Substrates and products: D-ribulose 5-phosphate + formaldehyde -> D-arabino-hex-3-ulose 6-phosphate (the enzyme is highly specific for D-ribulose 5-phosphate as an acceptor of aldehydes) [Mycobacterium gastri, Mycobacterium gastri MB19]; D-ribulose 5-phosphate + glycolaldehyde -> ? [Mycobacterium gastri, Mycobacterium gastri MB19]; D-ribulose 5-phosphate + methylglyoxal -> ? [Mycobacterium gastri, Mycobacterium gastri MB19]; no detectable activity with D-ribulose 1,5-bisphosphate, D-ribose 5-phosphate, D-erythrose 4-phosphate, D-fructose 6-phosphate, D-fructose 1,6-bisphosphate, D-glucose 6-phosphate, D-glucose 1-phosphate, and D-xyluloSe 5-phosphate [Mycobacterium gastri, Mycobacterium gastri MB19]
Metals and ions: Mg2+ (essential requirement for Mg2+) [Mycobacterium gastri]; Mn2+ (essential requirement for Mn2+) [Mycobacterium gastri]
Inhibitors (-): EDTA (the enzyme is completely inhibited by the presence of 2 mM EDTA) [Mycobacterium gastri]; the enzyme is inactivated irreversibly on dialysis against buffer without Mg2+ [Mycobacterium gastri]; o-phenanthroline (the enzyme is completely inhibited by the presence of 2 mM o-phenanthroline) [Mycobacterium gastri]; Tiron (the enzyme is completely inhibited by the presence of 2 mM tiron) [Mycobacterium gastri]
KM: 1.4 mM for formaldehyde (in 500 mM potassium phosphate buffer, at pH 7.5, at 30°C) [Mycobacterium gastri]; 4.3 mM for glycolaldehyde (in 500 mM potassium phosphate buffer, at pH 7.5, at 30°C) [Mycobacterium gastri]; 5.7 mM for methylglyoxal (in 500 mM potassium phosphate buffer, at pH 7.5, at 30°C) [Mycobacterium gastri]
Specific activity: 3.2 µmol/min/mg (cell free extract, at 30°C) [Mycobacterium gastri]; 74.2 µmol/min/mg (after 23fold purification, at 30°C) [Mycobacterium gastri]
Subunits: homodimer (2 * 48000, SDS-PAGE) [Mycobacterium gastri]
Molecular weight: 43000 Da (TSK gel G-3000SW chromatography) [Mycobacterium gastri]; 48000 Da (2 * 48000, SDS-PAGE) [Mycobacterium gastri]
pH optimum: 7.5-8 (in potassium phosphate buffer) [Mycobacterium gastri]
Thermal stability: 6.5-7.5 °C (remains stable in the pH range of 6.5-7.5 at 30°C for 6 h) [Mycobacterium gastri]
Purification: phenyl-Sepharose column chromatography, and DEAE-Sephacel column chromatography [Mycobacterium gastri]

Mueller, R.H.; Babel, W. 3-Hexulose-6-phosphate synthase from Acetobacter methanolicus MB58 (1990), Methods Enzymol., 188, 401-405.
Organisms: Acidomonas methanolica, Acidomonas methanolica MB58
Substrates and products: D-ribulose 5-phosphate + formaldehyde <=> D-arabino-hex-3-ulose 6-phosphate [Acidomonas methanolica, Acidomonas methanolica MB58]
Metals and ions: Ca2+ (1 mM Ca2+ is less than 50% less effective in activity stimulation than 1 mM Mg2+) [Acidomonas methanolica]; Co2+ (1 mM Co2+ is less than 50% less effective in activity stimulation than 1 mM Mg2+) [Acidomonas methanolica]; Fe2+ (1 mM Fe2+ is less than 50% less effective in activity stimulation than 1 mM Mg2+) [Acidomonas methanolica]; Mg2+ (bivalent cations are essential for activity, most effective is Mg2+) [Acidomonas methanolica]; Mn2+ (1 mM Mn2+ is 20% less effective in activity stimulation than 1 mM Mg2+) [Acidomonas methanolica]
Inhibitors (-): Cu2+ (1 mM Cu2+ is inhibitory, and the effect is partly abolished by Mg2+) [Acidomonas methanolica]
Specific activity: 1.4 µmol/min/mg (cell free extract, at 30°C) [Acidomonas methanolica]; 64 µmol/min/mg (after 46fold purification, at 30°C) [Acidomonas methanolica]
Subunits: homotetramer (4 * 20400, SDS-PAGE) [Acidomonas methanolica]
Molecular weight: 20400 Da (4 * 20400, SDS-PAGE) [Acidomonas methanolica]; 80000 Da (gel filtration) [Acidomonas methanolica]
pH optimum: 7-8 [Acidomonas methanolica]
Temperature optimum: 60 °C [Acidomonas methanolica]
Thermal stability: 40-60 °C (no decrease in activity is observed within 6 h at 40°C in the presence of 5 mM MgCl2, at 50°C and 60°C the enzyme is stable for 2.5 and 0.5 h, respectively, one-half the initial activities are found after 6 and 1.5 h respectively) [Acidomonas methanolica]
Storage: -20°C, purified enzyme, at least 1 year, no loss of activity [Acidomonas methanolica]; 0°C to -4°C, purified enzyme in the presence of 3.2 M ammonium sulfate, at least 1 year, no loss of activity [Acidomonas methanolica]
Purification: ammonium sulfate fractionation, DEAE-cellulose column chromatography, and Sephadex G-100 gel filtration [Acidomonas methanolica]
Names used: HPS [Acidomonas methanolica]

Quayle, J.R. 3-Hexulose-6-phosphate synthase from Methylomonas (Methylococcus) capsulatus (1982), Methods Enzymol., 90, 314-319.
Organisms: Methylococcus capsulatus
Protein: formerly Methylococcus capsulatus
Substrates and products: D-ribulose 5-phosphate + formaldehyde -> D-arabino-hex-3-ulose 6-phosphate
Names used: HPS

Sahm, H.; Schuette, H.; Kula, M.R. 3-Hexulose-phosphate synthase from Methylomonas M15 (1982), Methods Enzymol., 90, 319-323.
Organisms: Methylomonas sp., Methylomonas sp. M15 / DSM 580
Substrates and products: D-ribulose 5-phosphate + formaldehyde -> D-arabino-hex-3-ulose 6-phosphate [Methylomonas sp., Methylomonas sp. M15 / DSM 580]; no detectable activity with D-fructose 6-phosphate, D-fructose 1,6-bisphosphate, D-glucose 1-phosphate, D-glucose 6-phosphate, lithium hydroxypyruvate, glyceraldehyde 3-phosphate, dihydroxyacetone phosphate, D-ribose 5-phosphate, and D-xylose 5-phosphate [Methylomonas sp., Methylomonas sp. M15 / DSM 580]
KM: 1.1 mM for formaldehyde (in 300 mM Tris-HCI buffer (pH 7.5), at 30°C) [Methylomonas sp.]; 1.6 mM for D-ribulose 5-phosphate (in 300 mM Tris-HCI buffer (pH 7.5), at 30°C) [Methylomonas sp.]
Specific activity: 4.5 µmol/min/mg (crude extract, at 30°C) [Methylomonas sp.]; 66.5 µmol/min/mg (after 14.8fold purification, at 30°C) [Methylomonas sp.]
Subunits: homodimer (2 * 22000, SDS-PAGE) [Methylomonas sp.]
Molecular weight: 22000 Da (2 * 22000, SDS-PAGE) [Methylomonas sp.]; 40000 Da (gel filtration) [Methylomonas sp.]; 43000 Da (sedimentation equilibrium method) [Methylomonas sp.]
pH optimum: 7.5-8 [Methylomonas sp.]
pH stability: 6-8 (remains stable at pH 6.0-8.0 at 30°C for 1 h, enzyme stability decreases at pH values below 6.0) [Methylomonas sp.]
Purification: DEAE-cellulose column chromatography, DEAE-Sephadex A-50 gel filtration, and Sephadex G-75 gel filtration [Methylomonas sp.]
Names used: 3-hexulose-phosphate synthase [Methylomonas sp.]; HPS [Methylomonas sp.]